Candidate Homo sapiens genes, from OCR of the figure and alias matching: LCK, FYN, LAT, CD80, CD86, CD28, APC, CD4, TLR2, TLR4, TLR9, MYD88, CD40, IRAK4, IRAK1, TRAF6, HMGB1, STIM1, ORAI1, ICAM1, VCAM1, CD2

Caption: Upstream initiating events that drive CD40–CD154 activation in transplantation immunity. This schematic illustrates the coordinated upstream processes that culminate in productive CD40–CD154 ligation between activated CD4+ T cells and antigen-presenting cells (APCs) during transplantation. Graft injury, particularly ischemia–reperfusion injury, triggers the release of damage-associated molecular patterns (DAMPs), including ATP, HMGB1, and mitochondrial DNA.These DAMPs activate innate immune sensors such as TLR2, TLR4, TLR9, the MyD88-IRAK-TRAF6 axis, the NLRP3 inflammasome, and complement receptors C3aR/C5aR. These events promote APC maturation, inflammatory cytokine production, and upregulation of CD40 and co-stimulatory molecules. In parallel, donor alloantigens are recognized through direct, indirect, and semi-direct allorecognition pathways, leading to CD4+ T-cell activation. TCR/CD3 engagement with peptide–MHC II, together with CD4 co-receptor signaling, activates Lck, ZAP-70, LAT, SLP-76, and PLCγ1, which bifurcates into Ca2+/calcineurin/NFAT and DAG-dependent PKCθ/NF-κB and Ras–ERK/AP-1 pathways to induce CD154 transcription and surface expression. Co-stimulatory signals, dominated by CD28–CD80/CD86 and reinforced by ICOS, OX40, and 4-1BB pathways, further stabilize helper T-cell activation and sustain CD154 expression. Concurrently, inflammatory cytokines including IL-12, IL-6, IL-1β, TNF-α, IFN-γ, and type I interferons amplify APC activation, MHC II expression, and T-cell effector differentiation. Adhesion molecules such as LFA-1–ICAM-1, VLA-4–VCAM-1, and CD2–LFA-3 strengthen immune synapse formation and membrane clustering, enabling efficient CD40–CD154 engagement. As recently recognized, CD40 is also expressed on a subset of T cells (Th40 cells), and CD154 can be detected on APCs under inflammatory conditions; these non-canonical expression patterns are indicated in the figure. Together, these integrated upstream events establish the molecular conditions necessary for initiation of the CD40–CD154 signaling axis in alloimmunity
Paper: The CD40-CD154 axis in transplantation: from immunobiology to therapeutic targeting. Kunxiong Wang, et al. Front Immunol. 2026 May 28;17(NA). PMC13253468, F1
Pathway figure: Upstream initiating events that drive CD40–CD154 activation in transplantation immunity
